bisphenol A (part 33 of 39)
Homo sapiens, Comparative Toxicogenomics Database, MeSH C006780

- GPER1 protein affects the reaction [bisphenol A results in increased apoptotic process], in Insulin-Secreting Cells, Cell Line, Transformed (PMID 35461094)
- N-(2-cyclohexyloxy-4-nitrophenyl)methanesulfonamide inhibits the reaction [bisphenol A results in decreased apoptotic process], in Prostate, Epithelial Cells (PMID 32753632)
- Rosiglitazone inhibits the reaction [bisphenol A results in increased apoptotic process], in Insulin-Secreting Cells, Cell Line, Transformed (PMID 35563431)
- T 0070907 inhibits the reaction [bisphenol A results in increased apoptotic process], in Insulin-Secreting Cells, Cell Line, Transformed (PMID 35563431)
- bisphenol A analog results in increased astral microtubule nucleation, in Prostate, Cell Line, Tumor (PMID 27998958)
- bisphenol A results in increased astral microtubule nucleation, in Prostate, Cell Line, Tumor (PMID 27998958)
- 3-(2,4-dichloro-5-methoxyphenyl)-2-sulfanyl-4(3H)-quinazolinone inhibits the reaction [bisphenol A results in decreased ATP biosynthetic process], in Embryonic Stem Cells, Myocytes, Cardiac (PMID 31830493)
- bisphenol A results in decreased ATP biosynthetic process, in Erythrocytes (PMID 29079494)
- bisphenol A results in decreased ATP biosynthetic process, in Colon, Goblet Cells, Cell Line, Tumor, Intracellular Space (PMID 30841469)
- bisphenol A results in decreased ATP biosynthetic process, in Embryonic Stem Cells, Myocytes, Cardiac (PMID 31830493)
- bisphenol A results in increased ATP biosynthetic process, in Ovary, Cell Line, Tumor (PMID 28709040)
- PPP3CB protein affects the reaction [bisphenol A results in decreased ATP biosynthetic process], in Embryonic Stem Cells, Myocytes, Cardiac (PMID 31830493)
- Verapamil inhibits the reaction [bisphenol A results in decreased ATP biosynthetic process], in Embryonic Stem Cells, Myocytes, Cardiac (PMID 31830493)
- bisphenol A results in decreased ATP hydrolysis activity, in Erythrocytes (PMID 29079494)
- bisphenol A results in decreased ATP hydrolysis activity, in Colon, Goblet Cells, Cell Line, Tumor, Mitochondria (PMID 30841469)
- bisphenol A affects ATP metabolic process, in Hep G2 Cells (PMID 32949729)
- bisphenol A affects ATP metabolic process, in Induced Pluripotent Stem Cells (PMID 32949729)
- bisphenol A affects ATP metabolic process, in Neural Stem Cells (PMID 32949729)
- bisphenol A affects ATP metabolic process, in Prostate, Fibroblasts, Cell Line (PMID 34474090)
- bisphenol A affects ATP metabolic process, in Ovary, Cell Line, Tumor (PMID 37080528)
- bisphenol A affects ATP metabolic process, in Induced Pluripotent Stem Cells, Hepatocytes (PMID 33312107)
- [bisphenol A affects ATP metabolic process] which results in decreased abundance of Adenosine Triphosphate, in Hep G2 Cells (PMID 32949729)
- [bisphenol A affects ATP metabolic process] which results in decreased abundance of Adenosine Triphosphate, in Induced Pluripotent Stem Cells (PMID 32949729)
- [bisphenol A affects ATP metabolic process] which results in decreased abundance of Adenosine Triphosphate, in Neural Stem Cells (PMID 32949729)
- [bisphenol A affects ATP metabolic process] which results in decreased abundance of Adenosine Triphosphate, in Induced Pluripotent Stem Cells, Hepatocytes (PMID 33312107)
- [bisphenol A affects ATP metabolic process] which results in increased abundance of Adenosine Triphosphate, in Prostate, Fibroblasts, Cell Line (PMID 34474090)
- [bisphenol A affects ATP metabolic process] which results in increased abundance of Adenosine Triphosphate, in Ovary, Cell Line, Tumor, Intracellular Space (PMID 37080528)
- bisphenol A results in decreased attachment of mitotic spindle microtubules to kinetochore, in HeLa Cells (PMID 30980863)
- [bisphenol A results in decreased attachment of mitotic spindle microtubules to kinetochore] which affects the localization of MAD2L1 protein, in HeLa Cells, Kinetochores (PMID 30980863)
- bisphenol A results in increased autophagosome assembly, in Fetus, Lung, Fibroblasts, Cell Line (PMID 29275510)
- 2-(7-(3,4-dimethoxyphenyl)imidazo(1,2-c)pyrimidin-5-ylamino)nicotinamide inhibits the reaction [bisphenol A results in increased autophagy], in Spleen, B-Lymphocytes, Cell Line (PMID 37257343)
- 3-methyladenine inhibits the reaction [bisphenol A results in increased autophagy], in Spleen, B-Lymphocytes, Cell Line (PMID 37257343)
- Ammonium Chloride inhibits the reaction [bisphenol A results in increased autophagy], in Spleen, B-Lymphocytes, Cell Line (PMID 37257343)
- bisphenol A results in increased autophagy, in Spleen, B-Lymphocytes, Cell Line (PMID 37257343)
- Hydroxychloroquine inhibits the reaction [bisphenol A results in increased autophagy], in Spleen, B-Lymphocytes, Cell Line (PMID 37257343)
- bisphenol A affects behavior (PMID 20049216, 22543054, 25307304)
- bisphenol A results in decreased behavior (PMID 34788942)
- [sodium arsenite affects benzene metabolic process] which results in increased abundance of bisphenol A, in Hep G2 Cells (PMID 38734222)
- bisphenol A inhibits the reaction [[beta-glycerophosphoric acid results in increased osteoblast differentiation] which results in increased bone mineralization], in Bone and Bones, Cell Line, Tumor (PMID 35780740)
- bisphenol A results in decreased C-5 methylation of cytosine, in MCF-7 Cells (PMID 32105160)
- bisphenol A results in decreased C-5 methylation of cytosine, in PC-3 Cells (PMID 31610501)
- [bisphenol A results in decreased C-5 methylation of cytosine] which results in decreased abundance of 5-hydroxymethylcytosine, in MCF-7 Cells (PMID 32105160)
- bisphenol A results in increased C-5 methylation of cytosine, in Spermatozoa (PMID 30126118)
- 4-(6-bromo-1,3-benzodioxol-5-yl)-3a,4,5,9b-3H-cyclopenta(c)quinoline inhibits the reaction [bisphenol A affects calcium ion homeostasis], in Breast, Cell Line, Tumor (PMID 28858478)
- bisphenol A affects calcium ion homeostasis, in Mast Cells, Cell Line (PMID 20499049)
- bisphenol A affects calcium ion homeostasis, in MCF-7 Cells (PMID 26916392)
- bisphenol A affects calcium ion homeostasis, in Breast, Cell Line, Tumor (PMID 28858478)
- bisphenol A affects calcium ion homeostasis, in Neurons, Cells, Cultured (PMID 30953815)
- Phytochemicals inhibits the reaction [bisphenol A affects calcium ion homeostasis], in Mast Cells, Cell Line (PMID 20499049)
- bisphenol A results in increased calcium ion import, in Gingiva, Keratinocytes, Cell Line, Transformed (PMID 28701262)
- Fulvestrant inhibits the reaction [bisphenol A results in increased calcium ion import], in Gingiva, Keratinocytes, Cell Line, Transformed (PMID 28701262)
- bisphenol A results in increased calmodulin-dependent protein phosphatase activity, in Embryonic Stem Cells, Myocytes, Cardiac (PMID 31830493)
- PPP3CB protein affects the reaction [bisphenol A results in increased calmodulin-dependent protein phosphatase activity], in Embryonic Stem Cells, Myocytes, Cardiac (PMID 31830493)
- Verapamil inhibits the reaction [bisphenol A results in increased calmodulin-dependent protein phosphatase activity], in Embryonic Stem Cells, Myocytes, Cardiac (PMID 31830493)
- 4-(6-bromo-1,3-benzodioxol-5-yl)-3a,4,5,9b-3H-cyclopenta(c)quinoline inhibits the reaction [bisphenol A results in increased cAMP biosynthetic process], in Breast, Cell Line, Tumor (PMID 28858478)
- bisphenol A inhibits the reaction [LHB protein results in increased cAMP biosynthetic process], in Leydig Cells, Cell Line, Tumor (PMID 31212720)
- bisphenol A results in increased cAMP biosynthetic process, in Breast, Cell Line, Tumor (PMID 28858478)
- [Dibutyl Phthalate co-treated with bisphenol A co-treated with Diethylhexyl Phthalate] inhibits the reaction [INSL3 protein results in increased cAMP biosynthetic process], in HEK293 Cells (PMID 32126385)
- bisphenol A affects carnitine metabolic process, in Mesenchymal Stem Cells, Cells, Cultured, Adipocytes (PMID 38048832)
- [bisphenol A affects carnitine metabolic process] which results in increased export of Carnitine, in Mesenchymal Stem Cells, Cells, Cultured, Adipocytes, Extracellular Fluid (PMID 38048832)
- bisphenol A results in decreased cell-abiotic substrate adhesion, in Podocytes, Cell Line, Transformed (PMID 33024228)
- Tamoxifen inhibits the reaction [bisphenol A results in decreased cell-abiotic substrate adhesion], in Podocytes, Cell Line, Transformed (PMID 33024228)
- [FN1 protein co-treated with bisphenol A] results in increased cell adhesion, in Breast, Cell Line, Tumor (PMID 25096985)
- bisphenol A results in increased cell aggregation, in Mammary Glands, Human, Epithelial Cells, Stem Cells, Cell Line (PMID 27740625)
- bisphenol A results in decreased cell-cell adhesion, in Endometrium, Cell Line, Tumor (PMID 31230753)
- bisphenol A results in increased cell-cell fusion, in Trophoblasts, Cell Line (PMID 31278978)
- bisphenol A results in decreased cell-cell junction, in MCF-7 Cells (PMID 28808208)
- 4-(6-bromo-1,3-benzodioxol-5-yl)-3a,4,5,9b-3H-cyclopenta(c)quinoline inhibits the reaction [bisphenol A results in decreased cell-cell signaling], in Endometrium, Stromal Cells, Cells, Cultured (PMID 28736254)
- bisphenol A results in decreased cell-cell signaling, in Endometrium, Stromal Cells, Cells, Cultured (PMID 28736254)
- CXCL8 protein inhibits the reaction [bisphenol A results in decreased cell-cell signaling], in Endometrium, Stromal Cells, Cells, Cultured (PMID 28736254)
- Fulvestrant inhibits the reaction [bisphenol A results in decreased cell-cell signaling], in Endometrium, Stromal Cells, Cells, Cultured (PMID 28736254)
- U 0126 inhibits the reaction [bisphenol A results in decreased cell-cell signaling], in Endometrium, Stromal Cells, Cells, Cultured (PMID 28736254)
- 4-(6-bromo-1,3-benzodioxol-5-yl)-3a,4,5,9b-3H-cyclopenta(c)quinoline inhibits the reaction [bisphenol A results in decreased cell chemotaxis], in Trophoblasts, Cell Line, Transformed (PMID 32981897)
- bisphenol A affects cell chemotaxis, in Thyroid Epithelial Cells, Cell Line, Transformed (PMID 33469997)
- bisphenol A results in decreased cell chemotaxis, in Trophoblasts, Cell Line, Transformed (PMID 32981897)
- bisphenol A results in decreased cell chemotaxis, in Urinary Bladder, Cell Line (PMID 38372072)
- bisphenol A results in decreased cell chemotaxis, in Urinary Bladder, Cell Line, Tumor (PMID 38372072)
- bisphenol A results in increased cell chemotaxis, in Breast, Epithelial Cells, Cell Line, Transformed (PMID 32466334)
- bisphenol A results in increased cell chemotaxis, in Ovary, Cell Line, Tumor (PMID 37080528)
- bisphenol A results in increased cell chemotaxis, in Prostate, Cell Line, Tumor (PMID 38091676)
- BRAF protein mutant form affects the reaction [bisphenol A affects cell chemotaxis], in Thyroid Epithelial Cells, Cell Line, Transformed (PMID 33469997)
- [BRAF protein mutant form affects the susceptibility to bisphenol A] which affects cell chemotaxis, in Thyroid Epithelial Cells, Cell Line, Transformed (PMID 33469997)
- bisphenol A results in increased cell death, in Bone and Bones, Mesenchymal Stem Cells (PMID 26822619)
- Lithium Chloride inhibits the reaction [bisphenol A results in increased cell death], in Bone and Bones, Mesenchymal Stem Cells (PMID 26822619)
- manganese(III)-tetrakis(4-benzoic acid)porphyrin inhibits the reaction [bisphenol A results in increased cell death], in Bone and Bones, Mesenchymal Stem Cells (PMID 26822619)
- Mn(III) 5,10,15,20-tetrakis(N-methylpyridinium-2-yl)porphyrin inhibits the reaction [bisphenol A results in increased cell death], in Bone and Bones, Mesenchymal Stem Cells (PMID 26822619)
- bisphenol A results in increased cell division, in THP-1 Cells (PMID 31011801)
- bisphenol A affects cell growth, in Hep G2 Cells (PMID 29128613)
- bisphenol A results in decreased cell growth, in Placenta, Trophoblasts, Cell Line (PMID 30352284)
- bisphenol A results in increased cell growth, in Hepatocytes, Cell Line, Transformed (PMID 29128613)
- 2-(2-amino-3-methoxyphenyl)-4H-1-benzopyran-4-one inhibits the reaction [bisphenol A results in increased cell migration], in Ovary, Cell Line, Tumor (PMID 24997338)
- 2-(4-morpholinyl)-8-phenyl-4H-1-benzopyran-4-one inhibits the reaction [bisphenol A results in increased cell migration], in Ovary, Cell Line, Tumor (PMID 24997338)
- 4-(6-bromo-1,3-benzodioxol-5-yl)-3a,4,5,9b-3H-cyclopenta(c)quinoline inhibits the reaction [bisphenol A results in increased cell migration], in Larynx, Cell Line, Tumor (PMID 28466560)
- Asian ginseng inhibits the reaction [bisphenol A results in increased cell migration], in A549 Cells (PMID 33437163)
- bisphenol A results in decreased cell migration, in Endothelial Progenitor Cells, Cells, Cultured (PMID 26855429)
- bisphenol A results in decreased cell migration, in Trophoblasts, Cell Line (PMID 26027920)
- bisphenol A results in decreased cell migration, in Placenta, Cell Line, Tumor (PMID 31230753)
- bisphenol A results in decreased cell migration, in Urinary Bladder, Cell Line (PMID 36011004)
- bisphenol A results in increased cell migration, in Cell Line, Tumor (PMID 23915859)
- bisphenol A results in increased cell migration, in Uterus, Mesoderm (PMID 23915859)
- bisphenol A results in increased cell migration, in Ovary, Cell Line, Tumor (PMID 24997338, 26407941)
- bisphenol A results in increased cell migration, in Endometrium, Stromal Cells, Cells, Cultured (PMID 26604029)
- bisphenol A results in increased cell migration, in Breast, Cell Line, Tumor (PMID 26363213, 28709031)
- bisphenol A results in increased cell migration, in A549 Cells (PMID 28709031, 33437163)
- bisphenol A results in increased cell migration, in Larynx, Cell Line, Tumor (PMID 28466560)
- bisphenol A results in increased cell migration, in MCF-7 Cells (PMID 28808208)
- bisphenol A results in increased cell migration, in Thyroid Gland, Cell Line, Tumor (PMID 34910997)
- bisphenol A results in increased cell migration, in Urinary Bladder, Cell Line, Tumor (PMID 36011004)
- Celecoxib inhibits the reaction [bisphenol A results in increased cell migration], in A549 Cells (PMID 28709031, 33437163)
- Celecoxib inhibits the reaction [bisphenol A results in increased cell migration], in Breast, Cell Line, Tumor (PMID 28709031)
- Fulvestrant inhibits the reaction [bisphenol A results in decreased cell migration], in Placenta, Cell Line, Tumor (PMID 31230753)
- Fulvestrant inhibits the reaction [bisphenol A results in increased cell migration], in Ovary, Cell Line, Tumor (PMID 26407941)
- Fulvestrant inhibits the reaction [bisphenol A results in increased cell migration], in MCF-7 Cells (PMID 28808208)
- Genistein inhibits the reaction [bisphenol A results in increased cell migration], in Ovary, Cell Line, Tumor (PMID 26407941)
- IL6 protein affects the reaction [bisphenol A results in increased cell migration], in Larynx, Cell Line, Tumor (PMID 28466560)
- MMP2 protein affects the reaction [bisphenol A results in increased cell migration], in Ovary, Cell Line, Tumor (PMID 24997338)
- MMP9 protein affects the reaction [bisphenol A results in increased cell migration], in Ovary, Cell Line, Tumor (PMID 24997338)
- [mono-(2-ethylhexyl)phthalate co-treated with bisphenol A] results in increased cell migration, in Thyroid Gland, Cell Line, Tumor (PMID 34910997)
- [Phenolsulfonphthalein co-treated with bisphenol A deficiency] results in increased cell migration, in A549 Cells (PMID 31629898)
- [Phenolsulfonphthalein deficiency co-treated with bisphenol A deficiency] results in decreased cell migration, in A549 Cells (PMID 31629898)
- [Phenolsulfonphthalein deficiency co-treated with bisphenol A] results in increased cell migration, in A549 Cells (PMID 31629898)
- 1-(4-(6-bromobenzo(1,3)dioxol-5-yl)-3a,4,5,9b-tetrahydro-3H-cyclopenta(c)quinolin-8-yl)ethanone inhibits the reaction [bisphenol A results in increased cell population proliferation], in MCF-7 Cells (PMID 27026707)
- 2-(4-morpholinyl)-8-phenyl-4H-1-benzopyran-4-one inhibits the reaction [bisphenol A results in increased cell population proliferation], in Trophoblasts, Cell Line, Tumor (PMID 32028606)
- 4,4,',4'',4'''-(carbonylbis(imino-5,1,3-benzenetriylbis(carbonylimino)))tetrakis(benzene-1,3-disulfonate) inhibits the reaction [bisphenol A results in increased cell population proliferation], in Testis, Cell Line, Tumor (PMID 19654912)
- 4-(6-bromo-1,3-benzodioxol-5-yl)-3a,4,5,9b-3H-cyclopenta(c)quinoline inhibits the reaction [bisphenol A results in increased cell population proliferation], in Ovary, Epithelial Cells, Cell Line, Tumor (PMID 28811233)
- 4-(6-bromo-1,3-benzodioxol-5-yl)-3a,4,5,9b-3H-cyclopenta(c)quinoline inhibits the reaction [bisphenol A results in increased cell population proliferation], in Ovary, Granulosa Cells, Cell Line, Tumor (PMID 28811233)
- 4-(6-bromo-1,3-benzodioxol-5-yl)-3a,4,5,9b-3H-cyclopenta(c)quinoline inhibits the reaction [bisphenol A results in increased cell population proliferation], in Breast, Cell Line, Tumor (PMID 28964603)
- 4-(6-bromo-1,3-benzodioxol-5-yl)-3a,4,5,9b-3H-cyclopenta(c)quinoline inhibits the reaction [bisphenol A results in increased cell population proliferation], in Larynx, Cell Line, Tumor (PMID 28466560)
- 4-(6-bromo-1,3-benzodioxol-5-yl)-3a,4,5,9b-3H-cyclopenta(c)quinoline inhibits the reaction [bisphenol A results in increased cell population proliferation], in Aorta, Myocytes, Smooth Muscle, Cell Line (PMID 30677511)
- 4-(6-bromo-1,3-benzodioxol-5-yl)-3a,4,5,9b-3H-cyclopenta(c)quinoline inhibits the reaction [bisphenol A results in increased cell population proliferation], in Trophoblasts, Cell Line, Tumor (PMID 32028606)
- Acetylcysteine inhibits the reaction [bisphenol A results in increased cell population proliferation], in Hep G2 Cells (PMID 29128613)
- bisphenol A affects cell population proliferation, in Endometrium, Endothelial Cells, Cells, Cultured (PMID 24632125)
- bisphenol A affects cell population proliferation, in MCF-7 Cells (PMID 18640724, 26916392)
- bisphenol A affects cell population proliferation, in Cervix Uteri, Cell Line (PMID 18246544)
- bisphenol A affects cell population proliferation, in Breast, Cell Line, Tumor (PMID 28855101)
- bisphenol A affects cell population proliferation, in Liver, Cell Line (PMID 38302795)
- [bisphenol A co-treated with bisphenol S co-treated with perfluorooctane sulfonic acid co-treated with perfluorooctanoic acid] results in increased cell population proliferation, in Fetus, Membranes, Mesenchymal Stem Cells, Cells, Cultured (PMID 37834465)
- bisphenol A inhibits the reaction [Diethylstilbestrol results in decreased cell population proliferation], in Testis, Cell Line, Tumor (PMID 19654912)
- bisphenol A inhibits the reaction [Estradiol results in decreased cell population proliferation], in Testis, Cell Line, Tumor (PMID 19654912)
- bisphenol A metabolite results in increased cell population proliferation, in MCF-7 Cells (PMID 15116845)
- bisphenol A promotes the reaction [Plant Extracts results in decreased cell population proliferation], in HT29 Cells (PMID 25056133)
- bisphenol A results in decreased cell population proliferation, in Jurkat Cells (PMID 24231368)
- bisphenol A results in decreased cell population proliferation, in Sertoli Cells, Cells, Cultured (PMID 24532171)
- bisphenol A results in decreased cell population proliferation, in HEK293 Cells (PMID 17599374)
- bisphenol A results in decreased cell population proliferation, in Uterus, Stromal Cells, Fibroblasts (PMID 28729173)
- bisphenol A results in decreased cell population proliferation, in Fetus, Lung, Fibroblasts, Cell Line (PMID 29275510)
- bisphenol A results in decreased cell population proliferation, in Placenta, Trophoblasts, Cell Line (PMID 30352284)
- bisphenol A results in decreased cell population proliferation, in Lung, Epithelial Cells, Cell Line (PMID 32012983)
- bisphenol A results in decreased cell population proliferation, in Granulosa Cells, Cells, Cultured (PMID 37182577)
- bisphenol A results in decreased cell population proliferation, in Granulosa Cells, Cell Line, Tumor (PMID 38354435)
- bisphenol A results in increased cell population proliferation, in Testis, Cell Line, Tumor (PMID 19654912)
- bisphenol A results in increased cell population proliferation, in MCF-7 Cells (PMID 15116845, 18186328, 24004914)
- bisphenol A results in increased cell population proliferation, in Cell Line, Tumor (PMID 23915859, 24793927)
- bisphenol A results in increased cell population proliferation, in Uterus, Mesoderm (PMID 23915859)
- bisphenol A results in increased cell population proliferation, in Hep G2 Cells (PMID 26397976, 29128613)
- bisphenol A results in increased cell population proliferation, in Cervix Uteri, Tumor Cells, Cultured (PMID 26224478)
- bisphenol A results in increased cell population proliferation, in Neurons, Cell Line, Tumor (PMID 28765096)
- bisphenol A results in increased cell population proliferation, in Ovary, Epithelial Cells, Cell Line, Tumor (PMID 28811233, 33419253)
- bisphenol A results in increased cell population proliferation, in Ovary, Granulosa Cells, Cell Line, Tumor (PMID 28811233)
- bisphenol A results in increased cell population proliferation, in Breast, Cell Line, Tumor (PMID 28964603)
- bisphenol A results in increased cell population proliferation, in Thyroid Gland, Cell Line, Tumor (PMID 28882636)
- bisphenol A results in increased cell population proliferation, in Ovary, Cell Line, Tumor (PMID 28709040, 37080528)
- bisphenol A results in increased cell population proliferation, in Larynx, Cell Line, Tumor (PMID 28466560)
- bisphenol A results in increased cell population proliferation, in Hepatocytes, Cell Line, Transformed (PMID 29128613)
- bisphenol A results in increased cell population proliferation, in Granulosa Cells, Cell Line, Tumor (PMID 29653259, 33258555)
- bisphenol A results in increased cell population proliferation, in Aorta, Myocytes, Smooth Muscle, Cell Line (PMID 30677511)
- bisphenol A results in increased cell population proliferation, in Nasopharynx, Cell Line, Tumor (PMID 32360864)
- bisphenol A results in increased cell population proliferation, in Uterus, Muscle, Smooth, Cells, Cultured (PMID 33516137)
- bisphenol A results in increased cell population proliferation, in Trophoblasts, Cell Line, Tumor (PMID 32028606)
- bisphenol A results in increased cell population proliferation, in Prostate, Cell Line, Tumor (PMID 38091676)
- bisphenol A results in increased cell population proliferation, in Fetus, Membranes, Mesenchymal Stem Cells, Cells, Cultured (PMID 37834465)
- bisphenol A results in increased cell population proliferation, in Amniotic Fluid, Stem Cells, Cells, Cultured (PMID 37834465)
- bisphenol A results in increased cell population proliferation, in Urinary Bladder, Cell Line (PMID 36011004)
- bisphenol A results in increased cell population proliferation, in Urinary Bladder, Cell Line, Tumor (PMID 36011004)
- [bisphenol A results in increased cell population proliferation] which results in decreased susceptibility to Doxorubicin, in Nasopharynx, Cell Line, Tumor (PMID 32360864)
- [bisphenol A results in increased cell population proliferation] which results in increased expression of MKI67 protein, in Ovary, Cell Line, Tumor (PMID 37080528)
- [Chlordecone co-treated with bisphenol A] results in decreased cell population proliferation, in HEK293 Cells (PMID 17599374)
- CTNNB1 protein affects the reaction [bisphenol A results in increased cell population proliferation], in Nasopharynx, Cell Line, Tumor (PMID 32360864)
- Curcumin inhibits the reaction [bisphenol A results in increased cell population proliferation], in MCF-7 Cells (PMID 24831732)
- ESR1 protein affects the reaction [bisphenol A results in increased cell population proliferation], in Ovary, Cell Line, Tumor (PMID 28709040)
- [Estradiol co-treated with bisphenol A] results in increased cell population proliferation, in MCF-7 Cells (PMID 24156707)
- [Fulvestrant co-treated with bisphenol A] results in increased cell population proliferation, in Hep G2 Cells (PMID 26397976)
- Fulvestrant inhibits the reaction [bisphenol A results in increased cell population proliferation], in MCF-7 Cells (PMID 24213142, 25004094, 25130739)
- Fulvestrant inhibits the reaction [bisphenol A results in increased cell population proliferation], in Aorta, Myocytes, Smooth Muscle, Cell Line (PMID 30677511)
- GNAS protein affects the reaction [bisphenol A results in increased cell population proliferation], in Testis, Cell Line, Tumor (PMID 19654912)
- IL6 protein affects the reaction [bisphenol A results in increased cell population proliferation], in Larynx, Cell Line, Tumor (PMID 28466560)
- KT 5823 inhibits the reaction [bisphenol A results in increased cell population proliferation], in Testis, Cell Line, Tumor (PMID 19654912)
- Lithium Chloride inhibits the reaction [bisphenol A results in increased cell population proliferation], in Nasopharynx, Cell Line, Tumor (PMID 32360864)
- Losartan inhibits the reaction [bisphenol A results in increased cell population proliferation], in Aorta, Myocytes, Smooth Muscle, Cell Line (PMID 30677511)
- MIR214 mRNA inhibits the reaction [bisphenol A results in increased cell population proliferation], in Nasopharynx, Cell Line, Tumor (PMID 32360864)
- N-(2-(4-bromocinnamylamino)ethyl)-5-isoquinolinesulfonamide inhibits the reaction [bisphenol A results in increased cell population proliferation], in Testis, Cell Line, Tumor (PMID 19654912)
- [nonylphenol co-treated with bisphenol A] results in decreased cell population proliferation, in HEK293 Cells (PMID 17599374)
- Pertussis Toxin inhibits the reaction [bisphenol A results in increased cell population proliferation], in Testis, Cell Line, Tumor (PMID 19654912)
- [Phenolsulfonphthalein deficiency co-treated with bisphenol A deficiency] results in decreased cell population proliferation, in A549 Cells (PMID 31629898)
- [Phenolsulfonphthalein deficiency co-treated with bisphenol A] results in increased cell population proliferation, in A549 Cells (PMID 31629898)
- Phytochemicals inhibits the reaction [bisphenol A affects cell population proliferation], in Cervix Uteri, Cell Line (PMID 18246544)
- [propylparaben co-treated with butylbenzyl phthalate co-treated with 4-nonylphenol co-treated with bisphenol A] results in increased cell population proliferation, in Breast, Cell Line, Tumor (PMID 28855101)
- [TGFB3 protein co-treated with bisphenol A] results in increased cell population proliferation, in Cervix Uteri, Tumor Cells, Cultured (PMID 26224478)
- [FN1 protein co-treated with bisphenol A] results in increased cell projection organization, in Breast, Cell Line, Tumor (PMID 25096985)
- bisphenol A results in decreased cell redox homeostasis, in Placenta, Chorionic Villi, Extravillous Trophoblasts, Cell Line (PMID 38103660)
- 4-(6-bromo-1,3-benzodioxol-5-yl)-3a,4,5,9b-3H-cyclopenta(c)quinoline inhibits the reaction [Benzo(a)pyrene promotes the reaction [bisphenol A results in decreased cell-substrate adhesion]], in Breast, Cell Line, Tumor (PMID 32670863)
- 4-(6-bromo-1,3-benzodioxol-5-yl)-3a,4,5,9b-3H-cyclopenta(c)quinoline inhibits the reaction [bisphenol A promotes the reaction [Benzo(a)pyrene results in decreased cell-substrate adhesion]], in Breast, Cell Line, Tumor (PMID 32670863)
- 4-(6-bromo-1,3-benzodioxol-5-yl)-3a,4,5,9b-3H-cyclopenta(c)quinoline inhibits the reaction [bisphenol A results in decreased cell-substrate adhesion], in Breast, Cell Line, Tumor (PMID 32670863)
- AHR protein affects the reaction [Benzo(a)pyrene promotes the reaction [bisphenol A results in decreased cell-substrate adhesion]], in Breast, Cell Line, Tumor (PMID 32670863)
- AHR protein affects the reaction [bisphenol A promotes the reaction [Benzo(a)pyrene results in decreased cell-substrate adhesion]], in Breast, Cell Line, Tumor (PMID 32670863)
- AHR protein affects the reaction [bisphenol A results in decreased cell-substrate adhesion], in Breast, Cell Line, Tumor (PMID 32670863)
- Benzo(a)pyrene promotes the reaction [bisphenol A results in decreased cell-substrate adhesion], in Breast, Cell Line, Tumor (PMID 32670863)
- bisphenol A promotes the reaction [Benzo(a)pyrene results in decreased cell-substrate adhesion], in Breast, Cell Line, Tumor (PMID 32670863)
- bisphenol A promotes the reaction [[ITGAV protein binds to VTN protein] which results in increased cell-substrate adhesion], in Human Umbilical Vein Endothelial Cells (PMID 34801682)
- bisphenol A results in decreased cell-substrate adhesion, in Breast, Cell Line, Tumor (PMID 32670863)
- bisphenol A results in decreased cell-substrate adhesion, in MCF-7 Cells (PMID 32466334)
- GPER1 protein affects the reaction [Benzo(a)pyrene promotes the reaction [bisphenol A results in decreased cell-substrate adhesion]], in Breast, Cell Line, Tumor (PMID 32670863)
- GPER1 protein affects the reaction [bisphenol A promotes the reaction [Benzo(a)pyrene results in decreased cell-substrate adhesion]], in Breast, Cell Line, Tumor (PMID 32670863)
- GPER1 protein affects the reaction [bisphenol A results in decreased cell-substrate adhesion], in Breast, Cell Line, Tumor (PMID 32670863)
- N-(2-(3H-indol-3-yl)ethyl)-9-isopropyl-2-(5-methyl-3-pyridyl)purin-6-amine inhibits the reaction [Benzo(a)pyrene promotes the reaction [bisphenol A results in decreased cell-substrate adhesion]], in Breast, Cell Line, Tumor (PMID 32670863)
